Glycerophospholipid metabolism in Rhodopseudomonas palustris (strain HaA2)

Class: Membrane lipid metabolism

Member: Glycerol-3-phosphate dehydrogenase [NAD(P)+], gene gpsA (RPB_0316), UniProt Q2J3D3, EC 1.1.1.94
  dihydroxyacetone phosphate + NADH + H(+) => sn-glycerol 3-phosphate + NAD(+) [RHEA:11092]
  dihydroxyacetone phosphate + NADPH + H(+) => sn-glycerol 3-phosphate + NADP(+) [RHEA:11096]
  Location: Cytoplasm
  Evidence for the pathway: by sequence model
